microRNA: hsa-miR-24-3p
Species: Homo sapiens
Database: DIANA-TarBase

Experimentally supported targets (732):
AAK1 AARS1 ABCA3 ABHD14A-ACY1 ABHD2 ABL2 ACAA1 ACER3 ACLY ACP3 ACVRL1 ADAM19 ADAM9 ADAR ADCY8 ADD1 ADIPOR2 AEBP2 AFAP1 AGAP3 AHNAK AMFR AMOTL2 ANKRD27 ANKRD40
ANKRD52 ANP32A ANPEP AP1B1 AP1G1 AP2B1 AP2M1 AP2S1 AP3M1 APBB2 APH1A ARF6 ARFGEF2 ARHGAP21 ARHGAP23 ARHGAP29 ARHGAP31 ARHGAP35 ARHGEF15 ARHGEF40 ARID1A ARID1B ARIH2 ARLN ASAP2
ASH1L ASPH ATG5 ATP1A1 ATP5F1D ATP6V1C1 ATRX ATXN2L ATXN7 ATXN7L3 AXL AZIN1 B4GALT1 BABAM1 BACC1 BBS2 BCAR1 BCL2L11 BDKRB2 BLTP1 BLTP2 BMP4 BOK BRSK2 BSDC1
BSG BTG2 C19orf48P C6orf47 C6orf62 C8orf33 CALM1 CALU CAND1 CANT1 CAPN1 CAV1 CAV2 CAVIN1 CBL CBR3 CBX5 CC2D1B CCDC117 CCDC88C CCNB1 CCNG1 CCPG1 CCT3 CD2AP
CD74 CDC25B CDC42EP1 CDK16 CDK17 CDK2AP2 CDK5RAP2 CDKN2AIP CDR2L CDV3 CEMIP CENPB CEP68 CERS2 CFAP97 CFL1 CHAMP1 CHCHD5 CHD1 CHD1L CHDH CHIC1 CHST1 CHST12 CITED4
CIZ1 CKAP4 CLEC16A CLTC CLUH CMTM3 CNOT6 CNOT9 COA3 COL18A1 COLGALT1 COPG1 CORO2B CPT1A CPT2 CREB3L2 CREBL2 CRMP1 CRTAP CRTC3 CRYBG1 CRYBG3 CSDE1 CSNK1D CSNK2A2
CTDNEP1 CTNNA1 CTNNB1 CTSB CTSD CTTN CUTA CXCL5 CYB561 CYTH3 CZIB DAP DBI DBNL DCAF10 DCAF13 DCP1A DDA1 DDAH1 DDHD1 DDX3X DDX49 DDX51 DHCR24 DHTKD1
DHX30 DIAPH1 DLC1 DLGAP4 DMAC2L DNAAF5 DNASE2 DNMT3A DOCK6 DOCK9 DPF2 DUSP16 DUSP5 DYNC2H1 DYRK1B E2F4 EARS2 EEF1A1 EEF1D EGFR EGR1 EHD2 EIF2AK4 EIF4G1 EIF4G2
EIF4H ELF4 ELK4 EMC1 EPHA4 EPN1 ERCC1 ERICH1 ESPL1 ESYT1 ETF1 ETS1 EVC EXOC6 EXOSC6 EXTL3 FADD FADS3 FAM120A FAM120C FAM168B FAM78A FASN FAU FBLN1
FBXL19 FBXW11 FCGRT FEZ1 FGFR1OP2 FGFR3 FKBP8 FKBP9 FLNB FLNC FLOT1 FLRT2 FMNL3 FOXK1 FOXM1 FTL FURIN FZD1 FZD4 GAPVD1 GARS1 GAS2L1 GBA2 GID4 GIGYF1
GIMAP6 GJD2 GLIS2 GLYR1 GMPPB GNG12 GNL3L GOPC GPATCH2L GPBP1L1 GPR3 GPRC5A GPRIN1 GSDMD GSN GUCD1 H2AC13 H2AC17 H2AX H2BC21 H2BC6 H6PD HAX1 HCFC1 HCFC1R1
HDGF HECTD3 HEG1 HGSNAT HIF1AN HIVEP2 HLA-E HNF1B HNRNPA2B1 HNRNPM HPRT1 HS6ST1 HS6ST3 HSP90AA1 HSP90B1 HSPD1 HUWE1 HYAL2 HYOU1 IBA57 ICA1L IFNG IFT43 IGFBP4 IGFBP5
IL11 IL1A ILF2 ILF3 IMPDH1 INO80 IP6K1 IPO9 IRF1 IRF2BP2 IRGQ ITGB1 ITGB5 JAK1 KAT7 KDM3B KDM5C KDM6B KIAA2013 KIF1C KIF5B KLF10 KLF3 KLF6 KLHDC3
KMT2B KMT2D KMT2E KPNA4 KPNA6 KTI12 LAMA4 LAMA5 LAMC1 LARP1 LASP1 LATS2 LBR LIMD2 LIMK1 LMBR1L LMNB2 LMTK2 LONP1 LOXL2 LPAR6 LRP10 LRRC32 LRRC58 LRRC59
LRRC8C LSM12 LTBP2 LUZP1 LY6K LYL1 LZTFL1 MAEA MAF1 MAGED1 MAML1 MAP1B MAP3K11 MAP3K3 MAPK4 MAPKBP1 MARCHF3 MARCKSL1 MARK2 MAST2 MATR3 MAVS MAZ MBNL1 MBOAT7
MCAT MDC1 MDM4 MECOM MED24 MED29 METTL22 METTL9 MEX3D MICAL2 MID1 MIDN MINK1 MKI67 MLEC MLLT6 MLXIP MMP14 MMP2 MOB2 MOB3A MPDU1 MPPE1 MRPL4 MRPS2
MRPS5 MSL3 MSN MT1E MT1M MTAP MTRFR MTRNR2L8 MTURN MXI1 MYH9 MYO1E MYO9A NAV1 NBR1 NCKAP5L NCOA2 NCOR1 NCSTN NDST1 NDUFV2 NEK4 NEK6 NES NFATC2
NFATC3 NFIB NFKBIA NHSL3 NID1 NIPSNAP1 NME4 NOP10 NOS3 NOTCH2 NOVA2 NQO1 NR2F2 NRIP1 NRP1 NSD2 NUDCD3 NUFIP2 NUP160 NUP62 NXF1 NYNRIN OAF ODC1 OGDH
ORAI2 OTUD5 OXLD1 PACS2 PAF1 PARP9 PCNX2 PDCD1LG2 PDLIM1 PEA15 PEAR1 PEX14 PGK1 PHC3 PHF10 PHLDB2 PI4KA PIGG PINK1 PKN1 PKN3 PLAGL2 PLBD2 PLEKHM1 PLEKHO2
PLXNA1 PMM2 POLA1 PPM1F PPM1G PPP1R10 PPP1R11 PPP1R15A PPP5C PRAG1 PRCC PRDM1 PRDX6 PRKAR1B PRKDC PRMT2IP PRPF8 PRR14L PRRC2A PRRC2C PRRG1 PSAP PSMA7 PSME3IP1 PTBP3
PTDSS1 PTK2 PTPRA PTPRF PXDN PXN QKI QTRT1 RAB11FIP1 RAB11FIP5 RAB4B RAB5B RAB5C RAB8B RABGGTB RAC1 RAD54L2 RAF1 RANBP1 RAP2C RAPGEF2 RASA1 RASIP1 RAVER1 RBM18
RBMS2 RC3H1 RCN3 RELA RETREG2 REXO4 RGMB RIN2 RIT1 RNASEH1P1 RNF11 RNF114 RNF149 RNF169 RNF213 RNPEP RPAP1 RPL28 RPL3 RPN2 RPS19 RRM2 RSBN1L RUSC1 S100A6
S1PR1 SAMD4B SASH1 SBNO2 SCAMP4 SCAMP5 SCARB1 SCD SCYL1 SEC24C SEC61G SELENON SEMA3F SEMA6B SENP6 SERF2 SERINC1 SERPINH1 SESN1 SETX SF1 SF3A1 SGCB SH2B1 SH2B3
SH3BP2 SH3PXD2B SH3TC2 SHE SIGIRR SIPA1L3 SIRPA SKI SLC35A4 SLC35D2 SLC35F6 SLC38A1 SLC3A2 SLC4A8 SLC6A8 SLC7A1 SLIT2 SLK SMAD3 SMARCC1 SMARCD1 SNAPC3 SNTB2 SNX12 SOD2
SON SOX18 SOX4 SOX7 SPAG9 SPATA13 SPEN SPIRE1 SPRYD3 SPTAN1 SPTLC2 SRCAP SREBF2 SRRM2 SRSF10 SRSF9 SSH1 SSH2 SSRP1 SSU72 STAT6 STK4 STRADB STX3 STX6
STXBP1 SUN2 SYNE2 SZRD1 TACC1 TACC3 TAOK1 TBC1D22A TBCD TBL1XR1 TCEA3 TCERG1 TCF20 TENT4A TFEB TFPI TGFB1 TGIF2 TGM2 TIE1 TINAGL1 TLE3 TLN1 TLNRD1 TM2D2
TM9SF3 TMBIM6 TMEM11 TMEM129 TMEM181 TMEM196 TMEM63A TMEM94 TNFRSF10B TNFRSF14 TNKS2 TOB2 TOMM34 TOR1AIP2 TP53 TRAF4 TRAF7 TRAK1 TRAM1 TRAPPC4 TRAPPC5 TRIB3 TRIM25 TSC1 TSPAN14
TSPO TTF1 TTLL5 TTYH3 TUBA1B TUBA1C TUBB2A TXLNA TYK2 UBAP2 UBQLN1 UBQLN2 UBR5 UCK2 UGCG UPF1 URGCP USP22 USP36 USP40 UTRN VASP VAT1 VKORC1 VTA1
WAPL WARS1 WASF2 WBP2 WDFY1 WDFY3 WWTR1 XPO6 XRN2 YEATS2 YES1 YLPM1 ZBTB18 ZBTB33 ZDHHC18 ZFP36L2 ZFR ZFYVE19 ZNF217 ZNF281 ZNF292 ZNF362 ZNF395 ZNF507 ZNF609
ZNF611 ZNF704 ZNF710 ZNFX1 ZP3 ZSCAN2 ZSWIM6
